Automatic matches of the figure's words to Homo sapiens gene names (unchecked): ATG14, ULK1, ATG13, VPS39, MTOR, ATG12

Caption: Autophagy signaling pathway and regulatory mechanisms. Autophagy begins with the formation of the phagophore (1), which elongates and matures into a double-membraned autophagosome (2). The autophagosome subsequently fuses with lysosomes to generate an autolysosome (3), where the sequestered cellular components are degraded and recycled (4). The process is orchestrated by key regulatory proteins, including Beclin-1, ATG proteins, VPS complexes, and LC3, and modulated by upstream signals such as PI3K activation, ER stress, calcium flux, and mTOR inhibition. AMPK promotes autophagy through mTOR suppression, whereas Rab family proteins facilitate vesicle trafficking. AMPK: AMP-activated protein kinase; ATG: autophagy-related protein; ATP: adenosine triphosphate; LC3: Microtubule-associated protein 1A/1B-light chain 3; mTOR: Mechanistic target of rapamycin; PINK: PTEN-induced kinase 1; RABs: Ras-associated binding proteins; RAB7: Ras-associated binding protein 7; ULK1: Unc-51-like autophagy-activating kinase 1; VPS: Vacuolar protein sorting
Paper: Mushrooms as potent autophagy modulators in cancer therapy: Current evidence and therapeutic prospects. Md. Mahmudul Hasan, et al. Cancer Pathog Ther. 2026 Jul;4(4). PMC12992099, F1
Pathway figure: Autophagy signaling pathway and regulatory mechanisms
